Reactions with no subsystem in Staphylococcus aureus subsp. aureus N315 (part 2 of 2)
Subsystem of iSB619, a genome-scale metabolic model of Staphylococcus aureus subsp. aureus N315. It holds 220 reactions and 263 genes.

- Glyceraldehyde 3-phosphate + Sedoheptulose 7-phosphate <=> D-Erythrose 4-phosphate + D-Fructose 6-phosphate in the cytosol. Transaldolase (EC 2.2.1.2), encoded by SA_RS09005.
- D-Erythrose 4-phosphate + D-Xylulose 5-phosphate <=> D-Fructose 6-phosphate + Glyceraldehyde 3-phosphate in the cytosol. Transketolase (EC 2.2.1.1), encoded by SA_RS06690.
- D-Fructose 6-phosphate + L-Glutamine => D-Glucosamine 6-phosphate + L-Glutamate in the cytosol. Glutamine-fructose-6-phosphate transaminase (EC 2.6.1.16), encoded by SA_RS11245.
- D-Glucose 6-phosphate <=> D-Fructose 6-phosphate in the cytosol. Glucose-6-phosphate isomerase (EC 5.3.1.9), encoded by SA_RS04680.
- ATP + D-Fructose 6-phosphate => ADP + D-Fructose 1,6-bisphosphate + H+ in the cytosol. Phosphofructokinase (EC 2.7.1.11), encoded by SA_RS08565.
- D-Fructose 1,6-bisphosphate + H2O => D-Fructose 6-phosphate + Phosphate in the cytosol. Fructose-bisphosphatase (EC 3.1.3.11), encoded by SA_RS13210.
- 2-Deoxy-D-ribose 1-phosphate <=> 2-Deoxy-D-ribose 5-phosphate in the cytosol. Phosphopentomutase 2 (deoxyribose) (EC 5.4.2.7), encoded by SA_RS00840.
- H2O [extracellular space] <=> H2O [cytosol]. H2O transport via diffusion, no gene assigned.
- Glycerol 3-phosphate + Ubiquinone-8 => Dihydroxyacetone phosphate + Ubiquinol-8 in the cytosol. Glycerol-3-phosphate dehydrogenase (ubiquinone-8), encoded by SA_RS06450.
- D-Glycerate 2-phosphate <=> H2O + Phosphoenolpyruvate in the cytosol. Enolase (EC 4.2.1.11), encoded by eno [SA_RS04160].
- ADP + H+ + Phosphoenolpyruvate => ATP + Pyruvate in the cytosol. Pyruvate kinase (EC 2.7.1.40), encoded by SA_RS08560.
- ATP + D-Glucose 1-phosphate + H+ => ADPglucose + Diphosphate in the cytosol. Glucose-1-phosphate adenylyltransferase (EC 2.7.7.27), encoded by SA_RS13120.
- D-Glucose 1-phosphate + H+ + UTP => Diphosphate + UDPglucose in the cytosol. UTP-glucose-1-phosphate uridylyltransferase (irreversible) (EC 2.7.7.9, 2.7.7.64), encoded by SA_RS13120.
- UDPglucose <=> UDPgalactose in the cytosol. UDPglucose 4-epimerase (EC 5.1.3.2), encoded by SA_RS00780.
- N-Acetyl-D-glucosamine + 25 CDPglycerol + UDP-N-acetyl-D-mannosamine + 25 UDPglucose => 25 CMP + Glycerol teichoic acid (n=25), unlinked, glucose substituted + 51 H+ + 26 UDP in the cytosol. Glycerol teichoic acid synthesis (n=25, glucose sub), encoded by SA_RS03415 and SA_RS01440 and (TagB [SA0595] or SA_RS01435) and SA_RS03430 and SA_RS03410 and SA_RS03425 and (SA_RS03045 or SA_RS03040) and SA_RS03405.
- 30 H2O + 30 UDP-N-acetyl-D-galactosamine + 30 UDPglucose => 60 H+ + Minor teichoic acid (acetylgalactosamine glucose phosphate, n=30) + 30 UDP + 30 UMP in the cytosol. Minor teichoic acid synthesis (n=30), encoded by SA_RS03415 and SA_RS01440 and (TagB [SA0595] or SA_RS01435) and SA_RS03430 and SA_RS03410 and SA_RS03425 and (SA_RS03040 or SA_RS03045) and SA_RS03405.
- Acetoacetyl-CoA + H+ + NADH <=> (S)-3-Hydroxybutanoyl-CoA + NAD+ in the cytosol. 3-hydroxyacyl-CoA dehydrogenase (acetoacetyl-CoA) (EC 1.1.1.35), encoded by SA_RS01315.
- (S)-3-Hydroxybutanoyl-CoA <=> Crotonoyl-CoA + H2O in the cytosol. 3-hydroxyacyl-CoA dehydratase (3-hydroxybutanoyl-CoA) (EC 4.2.1.150, 4.2.1.17, 4.2.1.55), encoded by SA_RS01315.
- D-Gluconate [extracellular space] + H+ [extracellular space] <=> D-Gluconate [cytosol] + H+ [cytosol]. D-gluconate transport via proton symport, reversible, encoded by SA_RS13150.
- ATP + D-Gluconate => 6-Phospho-D-gluconate + ADP + H+ in the cytosol. Gluconokinase (EC 2.7.1.12), encoded by SA_RS13155.
- CO2 + H2O <=> H+ + Bicarbonate in the cytosol. HCO3 equilibration reaction (EC 4.2.1.1), encoded by SA_RS13115.
- 2 ATP + L-Glutamine + H2O + Bicarbonate => 2 ADP + Carbamoyl phosphate + L-Glutamate + 2 H+ + Phosphate in the cytosol. Carbamoyl-phosphate synthase (glutamine-hydrolysing) (EC 6.3.5.5), encoded by SA_RS05945 and SA_RS05940.
- L-Aspartate + Carbamoyl phosphate => N-Carbamoyl-L-aspartate + H+ + Phosphate in the cytosol. Aspartate carbamoyltransferase (EC 2.1.3.2), encoded by SA_RS05930.
- ATP + D-Fructose => ADP + D-Fructose 6-phosphate + H+ in the cytosol. Hexokinase (D-fructose:ATP) (EC 2.7.1.1, 2.7.1.4), encoded by SA_RS10595.
- D-Glyceraldehyde [extracellular space] <=> D-Glyceraldehyde [cytosol]. Glyceraldehyde facilitated diffusion, encoded by SA_RS06440.
- L-Histidine <=> Ammonium + Urocanate in the cytosol. Histidase r (EC 4.3.1.3), encoded by SA_RS00180.
- H2O + Urocanate => 4-Imidazolone-5-propanoate in the cytosol. Urocanase (EC 4.2.1.49), encoded by SA_RS12195.
- 4-Imidazolone-5-propanoate + H2O => N-Formimidoyl-L-glutamate + H+ in the cytosol. Imidazolonepropionase (EC 3.5.2.7), encoded by SA_RS12190.
- N-Formimidoyl-L-glutamate + H2O + H+ => Formamide + L-Glutamate in the cytosol. Formimidoylglutamase (EC 3.5.3.8), encoded by SA_RS12210.
- H2O + 4 Porphobilinogen => Hydroxymethylbilane + 4 Ammonium in the cytosol. Hydroxymethylbilane synthase (EC 2.5.1.61, 4.3.1.8), encoded by SA_RS08410.
- H+ + Hydroxypyruvate + NADH <=> (R)-Glycerate + NAD+ in the cytosol. Hydroxypyruvate reductase (NADH) (EC 1.1.1.26, 1.1.1.29, 1.1.1.81), encoded by SA_RS12060.
- L-Homoserine + NADP+ <=> L-Aspartate 4-semialdehyde + H+ + NADPH in the cytosol. Homoserine dehydrogenase (NADPH) (EC 1.1.1.3), encoded by SA_RS06610.
- ATP + L-Homoserine => ADP + H+ + O-Phospho-L-homoserine in the cytosol. Homoserine kinase (EC 2.7.1.39), encoded by SA_RS06620.
- H2O + O-Phospho-L-homoserine => Phosphate + L-Threonine in the cytosol. Threonine synthase (EC 4.2.3.1), encoded by SA_RS06615.
- ATP + L-Threonine + TRNA(Thr) => AMP + Diphosphate + L-Threonyl-tRNA(Thr) in the cytosol. Threonyl-tRNA synthetase (EC 6.1.1.3), encoded by SA_RS08480.
- ATP + L-Isoleucine + TRNA(Ile) => AMP + L-Isoleucyl-tRNA(Ile) + Diphosphate in the cytosol. Isoleucyl-tRNA synthetase (EC 6.1.1.5), encoded by ileS [SA_RS05895].
- H+ [extracellular space] + Nitrite [extracellular space] <=> H+ [cytosol] + Nitrite [cytosol]. Nitrite transport in via proton symport, reversible, encoded by SA_RS01700.
- Dihydrolipoamide + NAD+ <=> H+ + Lipoamide + NADH in the cytosol. Pyruvate dehydrogenase (dihydrolipoamide dehydrogenase) reversible (EC 1.8.1.4), encoded by SA_RS07645 or SA_RS05365.
- ATP + NAD+ => ADP + H+ + NADP+ in the cytosol. NAD kinase (EC 2.7.1.23), encoded by ppnK [SA_RS04895].
- ATP + Deamino-NAD+ + Ammonium => AMP + H+ + NAD+ + Diphosphate in the cytosol. NAD synthase (nh3) (EC 6.3.5.1, 6.3.1.5), encoded by SA_RS09920.
- 2-Amino-3-phosphonopropanoate + N-Acetyl-L-2-amino-6-oxopimelate => 3-Phosphonopyruvate + N6-Acetyl-LL-2,6-diaminoheptanedioate in the cytosol. NALN6, encoded by SA_RS08700 or SA_RS05115.
- H2O + Maltose => 2 D-Glucose in the cytosol. Alpha glucosidase (EC 3.2.1.20), encoded by SA_RS07580.
- ATP + D-Glucose => ADP + D-Glucose 6-phosphate + H+ in the cytosol. Hexokinase (D-glucose:ATP) (EC 2.7.1.1, 2.7.1.2), encoded by SA_RS07790.
- D-Glucose 1-phosphate <=> D-Glucose 6-phosphate in the cytosol. Phosphoglucomutase (EC 5.4.2.2, 5.4.2.8, 5.4.2.5), encoded by SA_RS11275.
- H2O + Maleamate => Maleate + Ammonium in the cytosol. Pyrazinamidase (EC 3.5.1.107), encoded by SA_RS09955.
- H2O + Nicotinamide => Nicotinate + Ammonium in the cytosol. Nicotinamidase (EC 3.5.1.19), encoded by SA_RS09955.
- H2O + NADP+ + Octopine => L-Arginine + H+ + NADPH + Pyruvate in the cytosol. D-octopine dehydrogenase, encoded by SA_RS12040.
- 2 H+ [cytosol] + Nitrate [cytosol] + Ubiquinol-8 [cytosol] => H2O [cytosol] + 2 H+ [extracellular space] + Nitrite [cytosol] + Ubiquinone-8 [cytosol]. Nitrate reductase (Ubiquinol-8), encoded by narZ [SA_RS12535] and SA_RS12525 and narH [SA_RS12530] and SA_RS12520.
- D-Glycerate 2-phosphate <=> 3-Phospho-D-glycerate in the cytosol. Phosphoglycerate mutase (EC 5.4.2.1, 5.4.2.11, 5.4.2.12), encoded by SA_RS04155 or SA_RS02070 or gpmA [SA_RS12645].
- H2O + NADP+ + D-Nopaline => 2-Oxoglutarate + L-Arginine + H+ + NADPH in the cytosol. D-nopaline dehydrogenase (EC 1.5.1.19), encoded by SA_RS12040.
- 0.02 CDPdiacylglycerol (Saureus) + Glycerol 3-phosphate <=> CMP + H+ + 0.02 Phosphatidylglycerophosphate (Saureus) in the cytosol. Phosphatidylglycerol synthase (Saureus), encoded by SA_RS06365.
- H2O + 0.02 Phosphatidylglycerophosphate (Saureus) => 0.02 Phosphatidylglycerol (Saureus) + Phosphate in the cytosol. Phosphatidylglycerol phosphate phosphatase (Saureus), encoded by SA_RS07090.
- 0.04 Phosphatidylglycerol (Saureus) <=> 0.02 Cardiolipin (Saureus) + Glycerol in the cytosol. Cardiolipin Synthase (Saureus), encoded by SA_RS10880 or SA_RS06560.
- Glycerol [cytosol] <=> Glycerol [extracellular space]. Glycerol transport via channel, encoded by SA_RS06440.
- H2O + Diphosphate => H+ + 2 Phosphate in the cytosol. Inorganic diphosphatase (EC 3.6.1.1), encoded by SA_RS09960.
- L-Malate + Ubiquinone-8 => Oxaloacetate + Ubiquinol-8 in the cytosol. Malate dehydrogenase (ubiquinone 8 as acceptor), encoded by SA_RS12375.
- H2O + 1-(5-Phosphoribosyl)-AMP => 1-(5-Phosphoribosyl)-5-[(5-phosphoribosylamino)methylideneamino]imidazole-4-carboxamide in the cytosol. Phosphoribosyl-AMP cyclohydrolase (EC 3.5.4.19), encoded by SA_RS14110.
- 1-(5-Phosphoribosyl)-5-[(5-phosphoribosylamino)methylideneamino]imidazole-4-carboxamide => 5-[(5-phospho-1-deoxyribulos-1-ylamino)methylideneamino]-1-(5-phosphoribosyl)imidazole-4-carboxamide in the cytosol. 1-(5-phosphoribosyl)-5-[(5-phosphoribosylamino)methylideneamino)imidazole-4-carboxamide isomerase (EC 5.3.1.16), encoded by SA_RS14120.
- L-Glutamine + 5-[(5-phospho-1-deoxyribulos-1-ylamino)methylideneamino]-1-(5-phosphoribosyl)imidazole-4-carboxamide => 5-Amino-1-(5-Phospho-D-ribosyl)imidazole-4-carboxamide + D-erythro-1-(Imidazol-4-yl)glycerol 3-phosphate + L-Glutamate + H+ in the cytosol. Imidazole-glycerol-3-phosphate synthase (EC 4.1.3.-, 2.4.2.-), encoded by SA_RS14115 and hisH [SA_RS14125].
- D-erythro-1-(Imidazol-4-yl)glycerol 3-phosphate => H2O + 3-(Imidazol-4-yl)-2-oxopropyl phosphate in the cytosol. Imidazoleglycerol-phosphate dehydratase (EC 4.2.1.19), encoded by SA_RS14130.
- ATP + D-Tagatose 6-phosphate => ADP + H+ + D-Tagatose 1,6-biphosphate in the cytosol. Phosphofructokinase (EC 2.7.1.11, 2.7.1.144, 2.7.1.56), encoded by SA_RS11485.
- 7.7 Fatty acid (Iso-C17:0) + 18.1 Fatty acid (Anteiso-C17:0) + 19.3 Fatty acid (Iso-C15:0) + 32.7 Fatty acid (Anteiso-C15:0) + 4.7 Fatty acid (iso-C16:0) + 10.1 Hexadecanoate (n-C16:0) => SA Free Fatty Acids in the cytosol. Free Fatty Acid composition for SA, no gene assigned.
- ATP + L-Ribulose => ADP + H+ + L-Ribulose 5-phosphate in the cytosol. L-ribulokinase (L-ribulose) (EC 2.7.1.16), encoded by SA_RS02980.
- H+ + NADH + Ubiquinone-8 => NAD+ + Ubiquinol-8 in the cytosol. NADH dehydrogenase (ubiquinone-8 ), encoded by SA_RS04630 and SA_RS09000 and SA_RS04560 and SA_RS04575 and SA_RS02350 and SA_RS03335.
- 4.5 H+ [cytosol] + NADH [cytosol] + Ubiquinone-8 [cytosol] => 3.5 H+ [extracellular space] + NAD+ [cytosol] + Ubiquinol-8 [cytosol]. NADH dehydrogenase (ubiquinone-8 & 3.5 protons) (EC 1.6.5.3), encoded by SA_RS04630 and SA_RS09000 and SA_RS04560 and SA_RS04575 and SA_RS02350 and SA_RS03335.
- Streptomycin + ATP + H+ => 3"-Adenylylstreptomycin + Diphosphate in the cytosol. Streptomycin 3"-adenylyltransferase, encoded by SA_RS04360 or SA_RS13655 or SA_RS08335 or SA_RS11205 or SA_RS00390.
- Spectinomycin + ATP + H+ => 3''-Adenylylspectinomycin + Diphosphate in the cytosol. Spectinomycin 3"-adenylyltransferase, encoded by SA_RS04360 or SA_RS13655 or SA_RS08335 or SA_RS11205 or SA_RS00390.
- Sedoheptulose 7-phosphate <=> D-Glycero-D-manno-heptose 7-phosphate in the cytosol. Sedoheptulose 7-phosphate isomerase (EC 5.3.1.28), encoded by SA_RS01765.
- ATP + D-Glycero-D-manno-heptose 7-phosphate => ADP + D-Glycero-D-manno-heptose 1,7-bisphosphate + H+ in the cytosol. D-glycero-D-manno-heptose 7-phosphate kinase, encoded by SA_RS03430.
- D-Glycero-D-manno-heptose 1,7-bisphosphate + H2O => D-Glycero-D-manno-heptose 1-phosphate + Phosphate in the cytosol. D-glycero-D-manno-heptose 1,7-bisphosphate phosphatase, encoded by SA_RS02995.
- ATP + D-Glycero-D-manno-heptose 1-phosphate + H+ => ADP-D-glycero-D-manno-heptose + Diphosphate in the cytosol. D-glycero-D-manno-hepose 1-phosphate adenyltransferase (EC 2.7.7.70), encoded by SA_RS03430.
- L-Serine => Ammonium + Pyruvate in the cytosol. L-serine deaminase (EC 4.3.1.15, 4.3.1.19, 4.3.1.17), encoded by SA_RS13300 and SA_RS13295.
- ATP + L-Serine + TRNA(Ser) => AMP + Diphosphate + L-Seryl-tRNA(Ser) in the cytosol. Seryl-tRNA synthetase (EC 6.1.1.11), encoded by SA_RS00185.
- Isochorismate + Succinate semialdehyde-thiamin diphosphate anion => 2-Succinyl-6-hydroxy-2,4-cyclohexadiene-1-carboxylate + Pyruvate + Thiamine diphosphate in the cytosol. 2-succinyl-6-hydroxy-2,4-cyclohexadiene 1-carboxylate synthase, encoded by SA_RS05085.
- Dihydrosirohydrochlorin + NAD+ => H+ + NADH + Sirohydrochlorin in the cytosol. Sirohydrochlorin dehydrogenase (NAD) (EC 1.3.1.76), encoded by SA_RS13815.
- L-Cysteine + O-Succinyl-L-homoserine => L-Cystathionine + H+ + Succinate in the cytosol. O-succinylhomoserine lyase (L-cysteine) (EC 2.5.1.48), encoded by SA_RS01985.
- L-Cystathionine + H2O => L-Homocysteine + Ammonium + Pyruvate in the cytosol. Cystathionine b-lyase (EC 4.4.1.8), encoded by SA_RS01980.
- L-Homocysteine + 5 Methyltetrahydropteroyltri L glutamate => Tetrahydropteroyltri L glutamate + L-Methionine in the cytosol. 5 methyltetrahydropteroyltriglutamate homocysteine S methyltransferase (EC 2.1.1.14), encoded by SA_RS01970.
- ATP + L-Methionine + TRNA(Met) => AMP + L-Methionyl-tRNA (Met) + Diphosphate in the cytosol. Methionyl-tRNA synthetase (EC 6.1.1.10), encoded by SA_RS02585 or (SA_RS06010 or SA_RS05155).
- ATP + H2O + L-Methionine => S-Adenosyl-L-methionine + Phosphate + Diphosphate in the cytosol. Methionine adenosyltransferase (EC 2.5.1.6), encoded by SA_RS09055.
- S-Adenosyl-L-methionine + H+ <=> S-Adenosylmethioninamine + CO2 in the cytosol. Adenosylmethionine decarboxylase (EC 4.1.1.50), no gene assigned.
- 2-Octaprenyl-6-methoxy-1,4-benzoquinone + S-Adenosyl-L-methionine => 2-Octaprenyl-3-methyl-6-methoxy-1,4-benzoquinone + S-Adenosyl-L-homocysteine + H+ in the cytosol. URFGTT (EC 2.1.1.163, 2.1.1.201), encoded by SA_RS07370.
- S-Adenosyl-L-homocysteine + H2O => Adenine + S-Ribosyl-L-homocysteine in the cytosol. S-adenosylhomocysteine nucleosidase (EC 3.2.2.9), encoded by SA_RS08050.
- 5-Methyltetrahydrofolate + L-Homocysteine => H+ + L-Methionine + 5,6,7,8-Tetrahydrofolate in the cytosol. Methionine synthase (EC 2.1.1.13), encoded by SA_RS01970 and SA_RS01975.
- H2O + O-Succinyl-L-homoserine <=> 2-Oxobutanoate + H+ + Ammonium + Succinate in the cytosol. O succinylhomoserine lyase  elimination   reversible (EC 4.2.99.9, 2.5.1.48), encoded by SA_RS02390.
- NAD+ + Palmitoyl-CoA (n-C16:0CoA) => H+ + Trans-Hexadec-2-enoyl-CoA + NADH in the cytosol. Acyl-CoA dehydrogenase (hexadecanoyl-CoA), encoded by SA_RS11955.
- 2 Farnesyl diphosphate + H+ + NADPH => NADP+ + 2 Diphosphate + Squalene in the cytosol. Squalene synthase (EC 2.5.1.21), encoded by SA_RS13455.
- ADPribose + H2O => AMP + 2 H+ + Alpha-D-Ribose 5-phosphate in the cytosol. ADPribose diphosphatase (EC 3.6.1.13), encoded by SA_RS07540.
- ATP + Alpha-D-Ribose 5-phosphate <=> AMP + H+ + 5-Phospho-alpha-D-ribose 1-diphosphate in the cytosol. Phosphoribosylpyrophosphate synthetase (EC 2.7.6.1), encoded by SA_RS02640.
- Alpha-D-Ribose 5-phosphate <=> D-Ribulose 5-phosphate in the cytosol. Ribose-5-phosphate isomerase (EC 5.3.1.6), encoded by SA_RS12220.
- D-Ribulose 5-phosphate <=> D-Xylulose 5-phosphate in the cytosol. Ribulose 5-phosphate 3-epimerase (EC 5.1.3.1), encoded by SA_RS06040.
- Alpha-D-Ribose 5-phosphate + Uracil <=> H2O + Pseudouridine 5 phosphate in the cytosol. YUMP synthetase, encoded by SA_RS07510 or (SA_RS08875 and SA_RS11610) or truB [SA_RS06305].
- FADH2 + Ubiquinone-8 <=> FAD + Ubiquinol-8 in the cytosol. Succinate dehyrdogenase, encoded by sdhB [SA_RS05645] and sdhA [SA_RS05640] and SA_RS05635.
- 2-Amino-4-hydroxy-6-(erythro-1,2,3-trihydroxypropyl)dihydropteridine triphosphate + 3 H2O => Dihydroneopterin + 2 H+ + 3 Phosphate in the cytosol. Alkaline phosphatase  Dihydroneopterin (EC 3.1.3.1), encoded by SA_RS13880.
- Meso-2,6-Diaminoheptanedioate + ATP + UDP-N-acetylmuramoyl-L-alanyl-D-glutamate => ADP + H+ + Phosphate + UDP-N-acetylmuramoyl-L-alanyl-D-gamma-glutamyl-meso-2,6-diaminopimelate in the cytosol. UDP-N-acetylmuramoyl-L-alanyl-D-glutamyl-meso-2,6-diaminopimelate synthetase (EC 6.3.2.13), encoded by SA_RS04950 or SA_RS09805.
- N-Acetyl-D-glucosamine 1-phosphate + H+ + UTP => Diphosphate + UDP-N-acetyl-D-glucosamine in the cytosol. UDP-N-acetylglucosamine diphosphorylase (EC 2.7.7.23), encoded by SA_RS11370 or glmU [SA_RS02635].
- 2 H2O + UDP-N-acetyl-D-glucosamine => N-Acetyl-D-glucosamine + 2 H+ + Phosphate + UMP in the cytosol. Tag O reaction for initiation of teichoic acid, no gene assigned.
- N-Acetyl-D-glucosamine + 25 CDPglycerol + UDP-N-acetyl-D-mannosamine => 25 CMP + Glycerol teichoic acid (n=25), unlinked, unsubstituted + 26 H+ + UDP in the cytosol. Glycerol teichoic acid synthesis (no sub, n=25), encoded by SA_RS03415 and SA_RS01440 and (TagB [SA0595] or SA_RS01435) and SA_RS03430 and SA_RS03410 and SA_RS03425 and (SA_RS03040 or SA_RS03045) and SA_RS03405.
- UDP-N-acetyl-D-glucosamine => UDP-N-acetyl-D-galactosamine in the cytosol. UDP-N-acetylglucosamine 4-epimerase (EC 5.1.3.7, 5.1.3.2), no gene assigned.
- UDP-N-acetyl-D-glucosamine <=> UDP-N-acetyl-D-mannosamine in the cytosol. UDP-N-acetylglucosamine 2-epimerase (EC 5.1.3.14), encoded by SA_RS11005 or (SA_RS00920 or SA_RS00965).
- H2O + UDP-N-acetyl-D-glucosamine <=> N-Acetyl-D-mannosamine + H+ + UDP in the cytosol. UDP-N-acetyl-D-glucosamine 2-epimerase (Hydrolysis) (EC 5.1.3.7, 5.1.3.14, 3.2.1.183), encoded by SA_RS11005 or (SA_RS00920 or SA_RS00965).
- All trans Decaprenyl diphosphate + Isopentenyl diphosphate => Diphosphate + Undecaprenyl diphosphate in the cytosol. Undecaprenyl-diphosphate synthase, encoded by SA_RS06250.
- 2 H+ [cytosol] + 0.5 O2 [cytosol] + Ubiquinol-8 [cytosol] => H2O [cytosol] + 2 H+ [extracellular space] + Ubiquinone-8 [cytosol]. Cytochrome oxidase bd (ubiquinol-8: 2 protons), encoded by SA_RS05175 and SA_RS05160 and SA_RS05165 and SA_RS05310 and SA_RS05170 and SA_RS05315.
- Reduced FMN + NADP+ => FMN + H+ + NADPH in the cytosol. FMN reductase (EC 1.5.1.38, 1.5.1.39, 1.5.1.-), encoded by SA_RS01880 or SA_RS03020.
- FMN + H+ + NADH => Reduced FMN + NAD+ in the cytosol. FMN reductase (EC 1.5.1.41, 1.5.1.42, 1.5.1.36, 1.5.1.39, 1.5.1.-), encoded by SA_RS04650.
- Formate [extracellular space] + H+ [extracellular space] => Formate [cytosol] + H+ [cytosol]. Formate transport in via proton symport, encoded by SA_RS01700.
- Formate [cytosol] + H+ [extracellular space] => Formate [extracellular space] + H+ [cytosol]. Formate transport out via proton antiport, encoded by SA_RS01700.
- Reduced thioredoxin + UTP => DUTP + H2O + Oxidized thioredoxin in the cytosol. Ribonucleoside triphosphate reductase  UTP (EC 1.17.4.2), encoded by SA_RS13800.
- H+ + NADPH + Oxidized thioredoxin => NADP+ + Reduced thioredoxin in the cytosol. Thioredoxin reductase (NADPH) (EC 1.8.1.9, 1.6.4.5), encoded by SA_RS12410 or SA_RS04090.